L-rhamnose Degradation

ModelSEED biochemistry holds 18 reactions in this class.

Broader classes: Sugar Degradation; Carbohydrate Degradation; Degradation/Utilization/Assimilation

Pathways whose reactions all fall in this class (3):
- L-rhamnose degradation I (6 reactions)
- L-rhamnose degradation II (10 reactions)
- L-rhamnose degradation III (9 reactions)